BOD1L1: pathway-derived functional interactions
Reactome functional interaction network. Organism: Homo sapiens.

BOD1L1 is functionally linked, without direction, to [same complex, shared input] ASH2L, CXXC1, DPY30, RBBP5, SETD1A, WDR5, WDR82.